Pathway: selenocysteinyl-tRNA(Sec) biosynthesis
Organism: Lactobacillus johnsonii (strain CNCM I-12250 / La1 / NCC 533)

Class: Aminoacyl-tRNA biosynthesis

Sub-pathway: L-seryl-tRNA(Sec) from L-serine and tRNA(Sec)
Step 1 of 1: Serine--tRNA ligase, gene serS (LJ_0676), UniProt Q74HZ5, EC 6.1.1.11
  tRNA(Ser) + L-serine + ATP = L-seryl-tRNA(Ser) + AMP + diphosphate + H(+) [RHEA:12292]
  tRNA(Sec) + L-serine + ATP = L-seryl-tRNA(Sec) + AMP + diphosphate + H(+) [RHEA:42580]
  Location: Cytoplasm
  Function: Catalyzes the attachment of serine to tRNA(Ser). Is also able to aminoacylate tRNA(Sec) with serine, to form the misacylated tRNA L-seryl-tRNA(Sec), which will be further converted into selenocysteinyl-tRNA(Sec).
  Evidence for the pathway: by sequence model
